Organism: Ruthia magnifica subsp. Calyptogena magnifica

Sub-pathway: AMP from ADP
Step 1 of 1: Adenylate kinase, gene adk (Rmag_0093), UniProt A1AVD5, EC 2.7.4.3
  AMP + ATP = 2 ADP [RHEA:12973]
  Location: Cytoplasm
  Function: Catalyzes the reversible transfer of the terminal phosphate group between ATP and AMP. Plays an important role in cellular energy homeostasis and in adenine nucleotide metabolism.
  Evidence for the pathway: by sequence model

Pathway: AMP biosynthesis via salvage pathway (purine metabolism) in Ruthia magnifica subsp. Calyptogena magnifica.
